Type: synthetic organic

Targets:
colony stimulating factor 1 receptor [CSF1R] (inhibitor, inhibition, non-selective; pIC50 8.5; human; PMID 16648571)
cyclin dependent kinase 19 [CDK19] (inhibitor, inhibition; pKd 7.9; human; PMID 26502155)
cyclin dependent kinase 8 [CDK8] (inhibitor, inhibition; pKd 8.2; human; PMID 26502155)
fms related receptor tyrosine kinase 1 [FLT1] (inhibitor, inhibition, non-selective; pIC50 8.5; human; PMID 16648571)
fms related receptor tyrosine kinase 3 [FLT3] (inhibitor, inhibition; pKd 9.2; human; PMID 22037378)
fms related receptor tyrosine kinase 3 [FLT3] (inhibitor, inhibition, non-selective; pIC50 8.4; human; PMID 16648571)
fms related receptor tyrosine kinase 4 [FLT4] (inhibitor, inhibition, non-selective; pIC50 6.7; human; PMID 16648571)
kinase insert domain receptor [KDR] (inhibitor, inhibition, non-selective; pIC50 8.4; human; PMID 16648571)
KIT proto-oncogene, receptor tyrosine kinase [KIT] (inhibitor, inhibition, non-selective; pIC50 7.8; human; PMID 16648571)
platelet derived growth factor receptor beta [PDGFRB] (inhibitor, inhibition, non-selective; pIC50 7.2; human; PMID 16648571)
ret proto-oncogene [RET] (inhibitor, inhibition, non-selective; pIC50 5.7; human; PMID 16648571)
TEK receptor tyrosine kinase [TEK] (inhibitor, inhibition, non-selective; pIC50 6.8; human; PMID 16648571)

Ligand: linifanib